beta-bisabolene (cpd39899) in ModelSEED biochemistry

formula C15H24, charge 0; SMILES C=C(CCC=C(C)C)C1CC=C(C)CC1; InChIKey XZRVRYFILCSYSP-UHFFFAOYSA-N

Synonyms: 1-methyl-4-(5-methyl-1-methylenehex-4-en-1-yl)cyclohexene; beta-Bisabolen; bisabola-4,7(11),10(15)-triene

ChEBI 49249

Formed in:
- (2Z,6Z)-Farnesyl diphosphate => PPi + beta-bisabolene (rxn56543)
- Farnesyldiphosphate => PPi + beta-bisabolene (rxn56544)
- (2Z,6E)-Farnesyl diphosphate => PPi + beta-bisabolene (rxn56605)